Diagram of Hippo Signaling Pathway “on” & “off” states
Role of NF2 Mutation in the Development of Eleven Different Cancers. Shervin Hosseingholi Nouri, et al. Cancers (Basel). 2025 Jan;17(1). PMC11720051, F2

Diagram of Hippo Signaling Pathway “on” & “off” states. “?” indicates unknown specific pathway interaction. Created in BioRender.com

Text mining of the figure suggests these Homo sapiens genes: NF2, SAV1, MST1, LATS2, LATS1, MTF1, MOB2
